# SDZ 205557
Type: synthetic organic

Targets:
1. 5-HT4 receptor [Htr4] (antagonist; pKi 8.1; mouse; PMID 7498967)
2. 5-HT4 receptor [Htr4] (antagonist; pKi 7.6-7.7; rat; PMID 9225293)